coronarin D
Homo sapiens, Comparative Toxicogenomics Database, MeSH C532843

Coronarin D results in increased expression of protein:
- TNFRSF10B, TNFRSF10D, TNFRSF6B (PMID 30623577)
- BAK1, BECN1 (PMID 29968959)

Coronarin D results in increased cleavage of protein:
- CASP3, CASP8, CASP9, PARP1 (PMID 30623577)

Coronarin D results in increased expression of protein modified form:
- CASP3, CASP8, CASP9, PARP1 (PMID 29968959)

Coronarin D results in decreased phosphorylation of protein:
- MAPK1, MAPK3 (PMID 29968959)
- AKT1 (PMID 30623577)

Coronarin D results in decreased expression of protein:
- BCL2, BCL2L1, SQSTM1 (PMID 29968959)

Coronarin D results in increased phosphorylation of protein:
- MAPK8, MAPK9 (PMID 29968959)

Coronarin D results in increased expression of protein alternative form:
- BID (PMID 30623577)

Interactions in context:
- pyrazolanthrone inhibits the reaction [coronarin D results in increased expression of CASP3 protein modified form] (PMID 29968959)
- pyrazolanthrone inhibits the reaction [coronarin D results in increased expression of CASP8 protein modified form] (PMID 29968959)
- pyrazolanthrone inhibits the reaction [coronarin D results in increased expression of CASP9 protein modified form] (PMID 29968959)
- pyrazolanthrone inhibits the reaction [coronarin D results in increased expression of PARP1 protein modified form] (PMID 29968959)

Effects on cell and tissue processes:
- coronarin D results in decreased activation of protein kinase B activity, in Hepatocytes, Cell Line, Tumor (PMID 29968959)
- coronarin D results in increased apoptotic process, in Tongue, Cell Line, Tumor (PMID 30623577)
- pyrazolanthrone inhibits the reaction [coronarin D results in increased apoptotic process], in Tongue, Cell Line, Tumor (PMID 30623577)
- coronarin D results in decreased cellular metabolic process, in Tongue, Cell Line, Tumor (PMID 30623577)
- [coronarin D results in increased negative regulation of mitotic cell cycle] which results in increased G2/M transition of mitotic cell cycle, in Tongue, Cell Line, Tumor (PMID 30623577)
- coronarin D results in increased mitochondrial depolarization, in Tongue, Cell Line, Tumor, Mitochondria (PMID 30623577)
- coronarin D results in increased negative regulation of cell population proliferation, in Hepatocytes, Cell Line, Tumor (PMID 29968959)
- pyrazolanthrone inhibits the reaction [coronarin D results in increased negative regulation of cell population proliferation], in Hepatocytes, Cell Line, Tumor (PMID 29968959)
- coronarin D results in increased negative regulation of G2/M transition of mitotic cell cycle, in Hepatocytes, Cell Line, Tumor (PMID 29968959)
- coronarin D results in increased negative regulation of mitotic cell cycle, in Tongue, Cell Line, Tumor (PMID 30623577)
- coronarin D results in increased negative regulation of p38MAPK cascade, in Hepatocytes, Cell Line, Tumor (PMID 29968959)
- coronarin D results in increased positive regulation of apoptotic process, in Hepatocytes, Cell Line, Tumor (PMID 29968959)
- pyrazolanthrone inhibits the reaction [coronarin D results in increased positive regulation of apoptotic process], in Hepatocytes, Cell Line, Tumor (PMID 29968959)
- coronarin D results in increased positive regulation of autophagosome assembly, in Hepatocytes, Cell Line, Tumor (PMID 29968959)
- coronarin D results in increased positive regulation of mitochondrial depolarization, in Hepatocytes, Cell Line, Tumor (PMID 29968959)
- coronarin D affects regulation of mitochondrial membrane potential, in Tongue, Cell Line, Tumor, Mitochondria (PMID 30623577)
